Pathway figure: Schematic representation of the nar locus in Pseudomonas aeruginosa
Paper: The Anaerobic Regulatory Network Required for Pseudomonas aeruginosa Nitrate Respiration . Kerstin Schreiber, et al. J Bacteriol. 2007 Jun;189(11):4310-4314. PMC1913380, F1

Caption: (A) Schematic representation of the nar locus in Pseudomonas aeruginosa. The narXL and narK1K2GHJI operons share a divergently oriented promoter region covering 173 bp. The 5′ end of the narXL mRNA was localized at 45 bp upstream of the translational start of narX. The narK1K2GHJI genes are transcribed as an operon starting at 29 bp upstream of the narK1 translational start. (B) The currently elucidated regulatory network for the onset of denitrification in P. aeruginosa. The major initial signal to turn on the denitrification pathway in P. aeruginosa is low-oxygen tension. This signal is measured by the Fe-S clusters attached to Anr (). Anr increases the transcription of the narXL operon encoding a two-component regulatory system responding to the presence of nitrate. Anr and NarL cooperatively activate the dnr gene for the third involved regulatory system, Dnr, responding to NO (). The fourth regulatory system, NirQ, in turn requires Dnr and NarL for its formation (). Under low-oxygen tension conditions and in the presence of nitrate, Anr and NarL activate in concert with the DNA bending protein IHF, the narK1K2GHJI operon encoding nitrate/nitrite transporters, and the structural genes for the respiratory nitrate reductase. The enzyme converts nitrate into nitrite. Now, both Dnr and NirQ, most likely responding to N-oxides, are essential for the gene regulatory scenario required for the formation of the three enzyme complexes that catalyze the conversion of nitrite into N2.
